Plasticity and stemness in adult nonstem cells following injury
Cell and tissue reprogramming: Unlocking a new era in medical drug discovery. Chandan K. Sen, et al. Pharmacol Rev. 2025 Sep;77(5). PMC12359172, F4

Plasticity and stemness in adult nonstem cells following injury. The YAP/TAZ pathway, key components of the Hippo signaling cascade, plays the role of master regulator in regulating the plasticity of adult somatic cells by influencing their ability to dedifferentiate, transdifferentiate, or adopt a more stem cell—like state. During embryonic and fetal stages, YAP/TAZ activity is elevated but gradually decreases after birth, ultimately reaching basal levels in quiescent adult tissues. Following injury, YAP/TAZ expression transiently increases in tandem with the mobilization and proliferation of adult stem/progenitor cells, then returns to baseline upon completion of tissue repair. MSC lineage commitment is strongly influenced by YAP/TAZ localization, which is regulated by mechanical cues. On stiff substrates, integrin clustering and focal adhesion assembly enhance F-actin polymerization and stress fiber formation, leading to increased cell spreading and nuclear translocation of YAP/TAZ, thereby promoting osteogenesis. Conversely, soft substrates reduce focal adhesion and stress fiber formation, favoring cytosolic retention of YAP/TAZ and driving adipogenesis

Possible Homo sapiens genes, matched automatically to the figure's text: YAP1, TAFAZZIN, WWTR1, POC1A, SGSM3, DESI1, SLC35G1
